TLR-signaling pathways
CNS cell-type localization and LPS response of TLR signaling pathways. Gizelle M. McCarthy, et al. F1000Res. 2017;6:1144. PMC5621151, F1

Lipopolysaccharide (LPS) is recognized by TLR4 and its co-receptors MD2 and CD14. TLR4 signals through two different pathways, the MyD88-dependent pathway and the TRIF-dependent pathway. The MyD88-dependent pathway utilizes the adapter protein MyD88, which recruits IRAK4, IRAK1, and TRAF6. Phosphorylation of IRAK1 and ubiquitination of TRAF6 leads to activation of IKKs and NF-κB. Activated NF-κB translocates to the nucleus where it promotes transcription of pro-inflammatory cytokines. TLR2 also signals through the MyD88-dependent pathway. The TRIF-dependent pathway, utilized by TLR3 and TLR4, signals through the adapter protein TRIF. TRIF recruits TRAF6 and TRAF3. Signaling through TRAF6 leads to NF-κB activation, while signaling through TRAF3 utilizes IKKM ε to activate IRF3. Activated IRF3 translocates to the nucleus, where it leads to transcription of Type I interferons and interferon inducible genes.

Automatic matches of the figure's words to Homo sapiens gene names (unchecked): TLR4, TLR2, IRAK4, TRAF3, IRAK1, TLR3, TRAF6, CD14, TAB2, TBK1, IRF3, TNF, CCL5, CXCL10, MYD88, MAL
